Organism: Streptomyces coelicolor
Category: Metabolic

Summary:
ngnf

Compounds and other labels in the diagram:
tRNA(Ala)

Pathway: mustafa (PW124409)